Ligand: Grm1
Organism: Mus musculus
Protein name: Metabotropic glutamate receptor 1

Receptors in cell-cell communication lists:
Efnb2 (Ephrin-B2): listed by Baccin 2020, OmniPath ligrecextra; most lists have ligand and receptor the other way round; membrane ligand; curators' verdict: not expressed; PMID 15745950